EC 3.4.22.50: V-cath endopeptidase

Reaction catalysed:
- Endopeptidase of broad specificity, hydrolyzing substrates of both cathepsin L and cathepsin B
Other names: baculovirus cathepsin; viral cathepsin
Comments:
- Contributes to the liquefaction of the tissues of the insect host in the late stages of infection by the baculovirus.
- Belongs to peptidase family C1.
Class: Hydrolases (EC 3.-.-.-) > Acting on peptide bonds (peptidases) (EC 3.4.-.-) > Cysteine endopeptidases (EC 3.4.22.-)

Swiss-Prot proteins (18 in 18 organisms):
- Adoxophyes honmai nucleopolyhedrovirus: VCATH (Q80LP4)
- Antheraea pernyi nuclear polyhedrosis virus (ApNPV): VCATH (Q91CL9)
- Autographa californica nuclear polyhedrosis virus (AcMNPV): VCATH (P25783)
- Bombyx mori nuclear polyhedrosis virus (BmNPV): VCATH (P41721)
- Buzura suppressaria nuclear polyhedrosis virus (BsNPV): VCATH (Q9YWK4)
- Choristoneura fumiferana defective polyhedrosis virus (Cfdef): Vcath (Q6VTL7)
- Choristoneura fumiferana nuclear polyhedrosis virus (CfMNPV): Vcath (P41715)
- Cydia pomonella granulosis virus (isolate Mexico/1963) (CpGV) (Cydia pomonella granulovirus): VCATH (O91466)
- Epiphyas postvittana nucleopolyhedrovirus (EppoMNPV): VCATH (Q91GE3)
- Heliothis zea nuclear polyhedrosis virus (HzSNPV) (Helicoverpa zea single nucleocapsid nuclear polyhedrosis virus): VCATH (Q8V5U0)
- Hyphantria cunea nuclear polyhedrosis virus (HcNPV): VCATH (Q9WGE0)
- Lymantria dispar multicapsid nuclear polyhedrosis virus (LdMNPV): VCATH (Q9YMP9)
- Mamestra configurata nucleopolyhedrovirus (MacoNPV): VCATH (Q8QLK1)
- Orgyia pseudotsugata multicapsid polyhedrosis virus (OpMNPV): VCATH (O10364)
- Rachiplusia ou multiple nucleopolyhedrovirus (strain R1) (RoMNPV): VCATH (Q8B9D5)
- Spodoptera exigua nuclear polyhedrosis virus (strain US) (SeMNPV): VCATH (Q9J8B9)
- Spodoptera litura multicapsid nucleopolyhedrovirus (SpltMNPV): VCATH (Q91BH1)
- Xestia c-nigrum granulosis virus (XnGV) (Xestia c-nigrum granulovirus): VCATH (Q9PYY5)
